ccnd1 (ZFIN:ZDB-GENE-980526-176)
GO-CAM causal activity model. Organism: Danio rerio.

Annotated activities:
- ccnd1 acts causally upstream of or within regulation of neural retina development [genetic interaction: PMID 25872183]
- ccnd1 acts causally upstream of or within neuron cellular homeostasis [mutant phenotype: PMID 26206533]
- ccnd1 acts causally upstream of or within camera-type eye morphogenesis [mutant phenotype: PMID 16284195]